The TWEAK-Fn14 Pathway: A Potent Regulator of Skeletal Muscle Biology in Health and Disease
The TWEAK-Fn14 Pathway: A Potent Regulator of Skeletal Muscle Biology in Health and Disease. Marjan M. Tajrishi, et al. Cytokine Growth Factor Rev. ;25(2):215-225. PMC3999262, F1

Progenitor cells undergo myogenic commitment to produce myoblasts. TWEAK decreases self-renewal of progenitor cells and increases their progression in myogenic lineage resulting in formation of more myoblasts. Elevated levels of TWEAK inhibit differentiation of myoblasts. Whereas high amounts of TWEAK inhibits, low levels of TWEAK promote myoblast fusion. Upon injury and in disease conditions, TWEAK attenuates regeneration of damaged myofibers. Specific proteins expressed at various stages of myogenesis are shown in bottom boxes.

Possible Mus musculus genes, matched automatically to the figure's text: Pax7, Myf5, Myhc
